Pathway figure: Whole Aspect of Runx2 Functions in Skeletal Development
Paper: Whole Aspect of Runx2 Functions in Skeletal Development. Toshihisa Komori. Int J Mol Sci. 2022 May;23(10):5776. PMC9144571, F2
Text mining of the figure suggests these Homo sapiens genes: RUNX2, DLX5, PTHLH, SP7, COL1A1, COL1A2, TNFSF11, SPP1, IBSP, BGLAP
Text mining of the figure suggests these Mus musculus genes: Runx2, Dlx5, Pthlh, Sp7, Col1a1, Col1a2, Tnfsf11, Spp1, Ibsp, Bglap2, Bglap

Caption: Regulation of proliferation, differentiation, and bone matrix protein gene expression by Runx2 during osteoblast differentiation: Runx2 induces the commitment of multipotent mesenchymal cells to preosteoblasts and enhances the proliferation of osteoblast progenitors by inducing the expressions of hedgehog, fibroblast grow factor (Fgf), Wnt, and Pthlh signaling pathway genes and distal-less homeobox 5 (Dlx5), which also enhance Runx2 expression and Runx2 protein activity. Runx2 also induces Sp7 expression. Runx2, Sp7 and Wnt signaling induce the differentiation of preosteoblasts into immature osteoblasts. Sp7 and Wnt signaling activate the osteoblast-specific Runx2 enhancer. In immature osteoblasts, Runx2 induces the expressions of bone matrix protein genes, including Col1a1, Col1a2, Spp1, Ibsp, and bone gamma carboxyglutamate protein (Bglap)/Bglap2, and the osteoblasts maturate and produce abundant bone matrix proteins. Runx2 also induces tumor necrosis factor superfamily member 11 (Tnfsf11) expression and enhances bone resorption. Osteocalcin (Bglap/Bglap2) aligns the apatite crystals parallel to collagen fibers. The collagen fibers run along the longitudinal direction in the dialysis of long bone, which is formed by mature osteoblasts, whereas collagen fibers run irregularly in metaphyseal cortical bone in young mice, which is formed by immature osteoblasts. However, apatite crystals are always aligned parallel to the collagen fibers by osteocalcin [].
